Curated chemical-gene interactions, Comparative Toxicogenomics Database
Organism: organism not stated

Interactions in context:
- the compound inhibits the reaction [Guanidine promotes the reaction [SOD1 protein mutant form binds to SOD1 protein mutant form]] (PMID 27556028)

Effects on cell and tissue processes:
- the compound inhibits the reaction [Guanidine promotes the reaction [[SOD1 protein mutant form binds to SOD1 protein mutant form] which results in increased protein homooligomerization]] (PMID 27556028)

Compound: Ergocalciferols (MeSH D004872)
